Reaction: (3S,6S)-6-Isopropenyl-3-methyl-2-oxo-oxepanone <-> (5S)-6-Hydroxy-5-isopropenyl-2-methylhexanoate (SABIO-RK)